Organism: Enterobacter cloacae subsp. cloacae (strain ATCC 13047 / DSM 30054 / NBRC 13535 / NCTC 10005 / WDCM 00083 / NCDC 279-56)

Member: Proofreading thioesterase EntH, gene entH (ECL_03104), UniProt D5CHP5, EC 3.1.2.-
  Location: Cytoplasm
  Function: Required for optimal enterobactin synthesis. Acts as a proofreading enzyme that prevents EntB misacylation by hydrolyzing the thioester bound existing between EntB and wrongly charged molecules.
  Evidence for the pathway: by sequence model

Pathway: enterobactin biosynthesis (siderophore biosynthesis) in Enterobacter cloacae subsp. cloacae (strain ATCC 13047 / DSM 30054 / NBRC 13535 / NCTC 10005 / WDCM 00083 / NCDC 279-56).
